Musashi-1 and miR-147 Precursor Interaction Mediates Synergistic Oncogenicity Induced by Co-Infection of Two Avian Retroviruses
Musashi-1 and miR-147 Precursor Interaction Mediates Synergistic Oncogenicity Induced by Co-Infection of Two Avian Retroviruses. Defang Zhou, et al. Cells. 2022 Oct;11(20):3312. PMC9600308, F10

Schematic of the molecular mechanisms of synergistic oncogenicity induced by ALV-J and REV. After co-infection of ALV-J and REV, released or expressed structural proteins from ALV-J and REV in the cytoplasm synergistically elevate the expression levels of MSI1, which directly targets pri-miR-147, causing the inhibition of miR-147 maturation, which relieves the inhibition of the NF-κB/KIAA1199/EGFR signaling pathway and thereby suppresses cellular senescence and activates the EMT process, promoting oncogenicity.
